Caption: Synthetic pathway for the preparation of samples EP-PU 16–24 containing DA-adducts.
Paper: One-Pot Synthesis and Characterization of Novel Shape-Memory Poly(ε-Caprolactone) Based Polyurethane-Epoxy Co-networks with Diels–Alder Couplings. Katalin Czifrák, et al. Polymers (Basel). 2018 May;10(5):504. PMC6415404, S2
Pathway figure: Synthetic pathway for the preparation of samples EP-PU 16–24 containing DA-adducts
